Pathway figure: Theoretical Studies on the Engagement of Interleukin 18 in the Immuno-Inflammatory Processes Underlying Atherosclerosis
Paper: Theoretical Studies on the Engagement of Interleukin 18 in the Immuno-Inflammatory Processes Underlying Atherosclerosis. Dorota Formanowicz, et al. Int J Mol Sci. 2018 Nov;19(11):3476. PMC6274968, F5

Caption: The proposed model has been divided into parts corresponding to the biological phenomena: (a) Janus kinases and signal transducer and activator of transcription (JAK-STAT) pathway stimulated by interferon gamma (IFN); (b) innate immune responses; (c) p50/p65 translocation to the nucleus in macrophages M1, smooth muscle cell (SMC) and endothelial cell (EC); (d) gram-negative bacterial infections; (e) activation of nuclear factor kappa-light-chain-enhancer of activated B cells (NF-B)—the canonical pathway via IB phosphorylation by kinase complex (IKK) (MyD88-dependent signaling pathway); (f) activation of caspase 1 (by tumor necrosis factor (TNF) and also by binding with STAT binding element (SBE) sequences of interferon regulatory factor I (IRF1); (g) IL-18 synthesis (caspase 1-dependent pathway); (h) IL-18-IL-18R complex formation; (i) negative regulation of IL-18 (by inhibition of caspase 1) caused by nitric oxide (NO); (j) NO synthesis; (k) cardiovascular disease influenced by NO-dependent pathway; (l) TNF receptor-associated factor 2 (TRAF2) and receptor-interacting serine/threonine-protein (kinase 1 (RIP1) ubiquitination; (m) macrophages polarization; (n) lipid peroxidation (oxLDL); (o) IL-18 synthesis (caspase 1-independent pathway) and neighboring endothelial cells stimulation; (p) regulation of TNFR1 signaling; (r) the role of IL-1, IL-23, IL-6, high level of IL-10 and IL-12 (released by classically activated macrophages M1); (s) atherosclerosis progression; (t) attracting of monocytes (classically activated macrophages M1); (u) formation of apoptosome and activation of effector caspases 3, 6, 7; (w) high level of active caspase 8; (x) inhibition of caspase 8 and inhibition of apoptosis (by a high level of cFLIPs); (y) STAT6 upregulation promotes M2 macrophage polarization to suppress atherosclerosis.
